# ADAM29
Organism: Homo sapiens
Protein name: Disintegrin and metalloproteinase domain-containing protein 29

Receptors in cell-cell communication lists:
1. ITGA4 (Integrin alpha-4): listed by ConnectomeDB2025, LIANA consensus, NicheNet v2, connectomeDB2020; plasma membrane ligand; PMID 28913673